MNXR101784: Mycolic Acid Condensation

Reaction: CO2 (MNXM13) + mycolate (MNXM62714) + CoA (MNXM727276) + AMP (MNXM728294) = Carboxy hexacosanoyl-CoA (MNXM2219) + Cyclopropanated alpha meroacid AMP (2 cyclopropane rings) (MNXM7219) + 2 H2O (WATER)
Not balanced or not checked.

The same reaction in each source database:
- BiGG MYCON1 (Mycolic Acid Condensation): AMP C10H12N5O7P + CO2 CO2 + Coenzyme A + 2 H+ + Mycolate  (2 cyclopropanated rings) = 2 H2O H2O + Carboxy hexacosanoyl-CoA + Cyclopropanated alpha meroacid AMP (2 cyclopropane rings)
- ModelSEED rxn10669 (Mycolic-Acid-Condensation; MYCON1; Mycolic Acid Condensation): 2 H2O + carboxy hexacosanoyl-CoA + cyclopropanated alpha meroacid AMP (2 cyclopropane rings) = CoA + CO2 + AMP + 2 H+ + mycolate (2 cyclopropanated rings)
